Glycan: (Gal)2 (Man)1
KEGG glycan G07683

## Properties
  Mass: 504.4
  Composition: (Gal)2 (Man)1

## Cross-references
  CCSD
  GlyTouCan: G69678YW
  JCGGDB: JCGG-STR007443
